Relations of Homo sapiens trans-Hex-2-enoyl-[acp] in Recon X, through Pathway Commons
The pairs below are inferred automatically from reactions and complexes. Any citations are for those, not for the pair itself.

trans-Hex-2-enoyl-[acp] is produced from (R)-3-Hydroxyhexanoyl-[acp] [PMID 7567999]; Hexanoyl-[acp] [PMID 7567999].
trans-Hex-2-enoyl-[acp] is used to produce (R)-3-Hydroxyhexanoyl-[acp] [PMID 7567999]; Hexanoyl-[acp] [PMID 7567999].